miR-34a mediates paclitaxel resistance via both direct and indirect mechanisms
MicroRNA: a prognostic biomarker and a possible druggable target for circumventing multidrug resistance in cancer chemotherapy. Kenneth KW To. J Biomed Sci. 2013;20(1):99-99. PMC3878201, F4

miR-34a mediates paclitaxel resistance via both direct and indirect mechanisms. (a) Schematic representation of direct and indirect mechanisms underlying miR-34a-mediated paclitaxel resistance. Direct pathway: miR-34a inhibit proliferation of paclitaxel-resistant PC3PR cells by directly suppressing the cell cycle regulators cyclin D1 and CDK6. Indirect pathway: miR-34a can enhance apoptosis by indirectly reducing expression of the anti-apoptotic gens (SIRT1 & BCL2) via modulating HuR []. (b) Indirect mechanism of miR-200c/-205-mediated EMT and resistance to apoptosis. Key signals that lead to EMT trigger expression of a variety of transcriptional repressors, including ZEB1, ZEB2/SIP1, Snail, and Twist. These repressors are the intracellular mediators of EMT by binding to E-box elements of genes, such as CDH1, that encode for the adhesion protein E-cadherin. After binding, they recruit histone deacetylases and other corepressors to facilitate transcriptional repression of E-cadherin. Reduced cellular E-cadherin expression subsequently will lead to loss of cell-cell adhesion and a series of other events, eventually leading to an invasive mesenchymal and drug resistance phenotype [].

Possible Homo sapiens genes, matched automatically to the figure's text: ZEB1, ZEB2, SIRT1, BCL2, CDK6, CDH1
